Organism: Saccharomyces cerevisiae
Source: Phospho.ELM

Substrates and sites (4):
- ABF1 (DNA-binding protein ABF1): S720 IGKADDEEDLSDENIQPELRG; PMID 7608180
- CAF20 (Caf20p): S91 WCTFEAKKKGSGEDDEEETET; PMID 7592868
- CDC33 (translation initiation factor eIF4E): S2 MSVEEVSKKFEE; S15 EVSKKFEENVSVDDTTATPKT; PMID 7592868
- TOP2 (DNA topoisomerase 2): T1086 AEQINDVKGATSDEEDEESSH; S1087 EQINDVKGATSDEEDEESSHE; T1258 EKTPSVSETKTEEEENAPSST; S1266 TKTEEEENAPSSTSSSSIFDI; S1269 EEEENAPSSTSSSSIFDIKKE; S1272 ENAPSSTSSSSIFDIKKEDKD; S1353 VRKQQKVVELSGESDLEILDS; S1356 QQKVVELSGESDLEILDSYTD; S1408 YVETLELSDDSFIEDDEEENQ; S1423 DEEENQGSDVSFNEED; PMID 1332607

Kinase or kinase group: CK2 group
